A compound

## Properties
Formula: C19H22O3
Exact mass: 298.1569
Mol weight: 298.3762

Name of this compound: Doisynoestrol
KEGG compound C15453
Also called: cis-1-Ethyl-1,2,3,4-tetrahydro-7-methoxy-2-methyl-2-phenanthrenecarboxylic acid

## Cross-references
CAS: 15372-34-6
PubChem: 17396450
ChEBI: 79951
NIKKAJI: J2.794.483C
